Pathway figure: Canonical and non-canonical Nuclear factor kappa B (NFKB) signaling pathways
Paper: Small Molecule NF-κB Pathway Inhibitors in Clinic. Venkataramanan Ramadass, et al. Int J Mol Sci. 2020 Jul;21(14):5164. PMC7404026, F1
Text mining of the figure suggests these Homo sapiens genes: BCR, LTA, LTB, CD40, SYK, LCK, ZAP70, MYD88, BTK, TRADD, TRAF2, TRAF6, BCL10, REL, RELB, RELA
Text mining of the figure suggests these Mus musculus genes: Bcr, Lta, Ltb, Cd40, Syk, Lck, Zap70, Myd88, Btk, Tradd, Traf2, Traf6, Bcl10, Traf3, Rel, Relb, Rela

Caption: Schematic diagram of the canonical and non-canonical Nuclear factor kappa B (NF-κB) signaling pathways. Canonical NF-κB signaling cascade is initiated at the cell membrane through tumor necrosis factor –α receptor (TNFR), interleukin1 receptor (IL1R), toll-like receptor (TLR), T-cell receptors (TCR), B-cell receptors (BCR), and growth factor receptors (GFR) while the non-canonical pathway can be stimulated via receptors such as lymphotoxin α and β (LTA and B), cluster of differentiation 40 (CD40) and B-cell activating factor (BAFF). Upon stimulation of the receptor, the canonical pathway is mediated through adapter proteins and kinases that eventually activate the IκB kinase (IKK) complex via activation of transforming growth factor β-activated kinase 1 (TAK1). Similarly, PI3K mediates signaling from GFR, TLRs, TCR, BCR, and cytokines feeds into activation of IKK via phosphorylation of AKT (protein kinase B) and IKKα. Subsequently, polyubiquitination and site-specific phosphorylation of IκB protein via IKK complex leads to its proteasomal degradation. The released NF-κB dimers translocate to the nucleus. Meanwhile, during the activation of the non-canonical pathway, TNF receptor-associated factor (TRAF) and cellular inhibitor of apoptosis (c-IAP) are recruited to the receptor as TRAF2/TRAF3/c-IAP1/2 complex. TRAF2/TRAF3 undergo proteasomal degradation allowing NF-κB-inducing kinase (NIK) levels to be stabilized. NIK then phosphorylates IKKα homodimer. Activated IKKα homodimer phosphorylates p100, leading to the partial degradation of p100 to p52. RelB/p52 heterodimers translocate to nucleus for further transcription.
